Organism: Homo sapiens

Receptors in cell-cell communication lists:
1. [this ligand] (Gap junction alpha-3 protein): listed by CellChatDB v2, CellPhoneDB v5, NeuronChatDB; GAP signalling; cell-cell contact; Adhesion by GAP junction; gap-gap; Gap junction protein; PMID 32532966, 15094344
2. GJA1 (Gap junction alpha-1 protein): listed by CellChatDB v2, CellPhoneDB v5; GAP signalling; cell-cell contact; Adhesion by GAP junction; gap-gap; PMID 32532966, 15094344
3. GJA5 (Gap junction alpha-5 protein): listed by CellChatDB v2, CellPhoneDB v5; GAP signalling; cell-cell contact; Adhesion by GAP junction; gap-gap; PMID 32532966, 15094344
4. GJC1 (Gap junction gamma-1 protein): listed by CellChatDB v2, CellPhoneDB v5; GAP signalling; cell-cell contact; Adhesion by GAP junction; gap-gap; PMID 32532966, 15094344

Ligand: GJA3
Protein name: Gap junction alpha-3 protein